An enzyme class
Reactions measured:
- S-Adenosyl-L-methionine + Phosphatidylethanolamine <-> S-Adenosyl-L-homocysteine + Phosphatidyl-N-methylethanolamine

EC 2.1.1.17, phosphatidylethanolamine N-methyltransferase (SABIO-RK enzyme)
Other names: S-adenosyl-L-methionine:phosphatidylethanolamine N-methyltransferase; PEMT; LMTase; lipid methyl transferase; phosphatidylethanolamine methyltransferase; phosphatidylethanolamine-N-methylase; phosphatidylethanolamine-S-adenosylmethionine methyltransferase
Class: Transferases > Transferring one-carbon groups > Methyltransferases